A drug

[Properties]
Formula: C24H32O6
Exact mass: 416.2199
Mol weight: 416.51

[Efficacy]
Anti-inflammatory, Glucocorticoid receptor agonist

[Diseases]
Atopic dermatitis

[Targets]
NR3C1 (GR)

[Pathways of the targets]
Neuroactive ligand-receptor interaction (hsa04080)

[Class]
Anti-inflammatory
DG01955  Corticosteroid
DG02068  Glucocorticoid

The drug described above: Desonide (USP/INN)
KEGG drug D03696
Also called: Desowen (TN); Verdeso (TN)

[Products]
DESONIDE (Actavis Pharma), DESONIDE (Alembic Pharmaceuticals), DESONIDE (Alembic Pharmaceuticals), DESONIDE (Aleor Dermaceuticals Limited), DESONIDE (Aleor Dermaceuticals Limited), DESONIDE (Amneal Pharmaceuticals of New York LLC), DESONIDE (Cadila Healthcare Limited), DESONIDE (Cintex Services), DESONIDE (Cosette Pharmaceuticals), DESONIDE (E. Fougera & Co. a division of Fougera Pharmaceuticals), DESONIDE (E. Fougera & Co. a division of Fougera Pharmaceuticals), DESONIDE (Glenmark Pharmaceuticals), DESONIDE (Glenmark Pharmaceuticals), DESONIDE (Glenmark Pharmaceuticals), DESONIDE (NORTHSTAR RX LLC), DESONIDE (Northstar Rx LLC), DESONIDE (Proficient Rx LP), DESONIDE (Taro Pharmaceuticals U.S.A.), DESONIDE (Taro Pharmaceuticals U.S.A.), DESONIDE (Teligent Pharma), DESONIDE (Versapharm Incorporated), DESONIDE (Viona Pharmaceuticals), DESONIDE (Zydus Pharmaceuticals (USA)), DESONIDE OINTMENT, 0.05% (Encube Ethicals Private Limited)

[Classification]
Anatomical Therapeutic Chemical (ATC) classification > D DERMATOLOGICALS > D07 CORTICOSTEROIDS, DERMATOLOGICAL PREPARATIONS > D07A CORTICOSTEROIDS, PLAIN > D07AB Corticosteroids, moderately potent (group II) > D07AB08 Desonide
Anatomical Therapeutic Chemical (ATC) classification > S SENSORY ORGANS > S01 OPHTHALMOLOGICALS > S01B ANTIINFLAMMATORY AGENTS > S01BA Corticosteroids, plain > S01BA11 Desonide
USP drug classification > Dermatological Agents > Dermatitis and Pruitus Agents > Glucocorticoids, Low Potency > Desonide
Drug groups > Anti-inflammatory > DG01955  Corticosteroid > DG02068  Glucocorticoid
Drug classes > Anti-inflammatory > DG01955  Corticosteroid
Target-based classification of drugs > Nuclear receptors > Estrogen like receptors > 3-Ketosteroid receptor > NR3C1 (GR)
Topical steroids potency [br08317.html] > Classification in the USA

[Comment]
ATC code: D07AB08 S01BA11
Product: D03696<US>

[Cross-references]
CAS: 638-94-8
PubChem: 17397789
LigandBox: D03696
NIKKAJI: J6.927B
